MNXR113357: geranyl-diphosphate diphosphate-lyase [cyclizing, (+)-car-3-ene-forming]

Reaction: (2E)-geranyl diphosphate (MNXM100) = diphosphate (MNXM11) + (+)-car-3-ene (MNXM5342)
Mass and charge balanced.
EC numbers: 4.2.3.107 ((+)-car-3-ene synthase)

The same reaction in each source database:
- KEGG R09963 (geranyl-diphosphate diphosphate-lyase [cyclizing, (+)-car-3-ene-forming]): Geranyl diphosphate <=> (+)-3-Carene + Diphosphate
- MetaCyc RXN-8565: geranyl diphosphate => (+)-3-carene + diphosphate
- Rhea 32539: (2E)-geranyl diphosphate = (+)-car-3-ene + diphosphate
- SABIO-RK 14099: Geranyl diphosphate = Diphosphate + (+)-3-Carene
- ModelSEED rxn16810 (geranyl-diphosphate diphosphate-lyase [cyclizing, (+)-car-3-ene-forming]; (+)-3-carene; (+)-car-3-ene synthase; R09963): Geranyldiphosphate = PPi + H+ + (+)-3-Carene
